CellML model, repository CardiacModelling/ical-model-review: paci_hyttinen_aaltosetala_severi_atrialVersion

Publication: PMID 23722932

Component Membrane
  values: Vm = -0.0687338 volt
  d(Vm)/dtime = -(i_K1 + i_to + i_Kr + i_Ks + i_CaL + i_NaK + i_Na + i_NaCa + i_PCa + i_f + i_b_Na + i_b_Ca)
Component electric_potentials
  values: PkNa = 0.03
  E_Na = R * T / F * ln(Nao / Nai)
  E_K = R * T / F * ln(Ko / Ki)
  E_Ks = R * T / F * ln((Ko + PkNa * Nao) / (Ki + PkNa * Nai))
  E_Ca = 0.5 * R * T / F * ln(Cao / Cai)
Component i_Na
  values: g_Na = 6646.19 S per F
  i_Na = g_Na * m^3 * h * j * (Vm - E_Na)
Component i_Na_m_gate
  values: m = 0.141183
  m_inf = 1 / (1 + exp(((-Vm) * 1000 - 34.1) / 5.9))^(1 / 3)
  alpha_m = 1 / (1 + exp(((-Vm) * 1000 - 60) / 5))
  beta_m = 0.1 / (1 + exp((Vm * 1000 + 35) / 5)) + 0.1 / (1 + exp((Vm * 1000 - 50) / 200))
  tau_m = 1 * alpha_m * beta_m / 1000
  d(m)/dtime = (m_inf - m) / tau_m
Component i_Na_h_gate
  values: h = 0.642109
  h_inf = 1 / sqrt(1 + exp((Vm * 1000 + 72.1) / 5.7))
  alpha_h = {0.057 * exp((-(Vm * 1000 + 80)) / 6.8) if Vm < -0.04; otherwise 0}
  beta_h = {2.7 * exp(0.079 * Vm * 1000) + 3.1 * 10^5 * exp(0.3485 * Vm * 1000) if Vm < -0.04; otherwise 0.77 / (0.13 * (1 + exp((Vm * 1000 + 10.66) / (-11.1))))}
  tau_h = {1.5 / ((alpha_h + beta_h) * 1000) if Vm < -0.04; otherwise 2.542 / 1000}
  d(h)/dtime = (h_inf - h) / tau_h
Component i_Na_j_gate
  values: j = 0.173566
  j_inf = 1 / sqrt(1 + exp((Vm * 1000 + 72.1) / 5.7))
  alpha_j = {((-25428) * exp(0.2444 * Vm * 1000) - 6.948 * 10^(-6) * exp((-0.04391) * Vm * 1000)) * (Vm * 1000 + 37.78) / (1 + exp(0.311 * (Vm * 1000 + 79.23))) if Vm < -0.04; otherwise 0}
  beta_j = {0.02424 * exp((-0.01052) * Vm * 1000) / (1 + exp((-0.1378) * (Vm * 1000 + 40.14))) if Vm < -0.04; otherwise 0.6 * exp(0.057 * Vm * 1000) / (1 + exp((-0.1) * (Vm * 1000 + 32)))}
  tau_j = 7 / ((alpha_j + beta_j) * 1000)
  d(j)/dtime = (j_inf - j) / tau_j
Component i_CaL
  values: g_CaL = 8.6357e-05 metre cube per F per s
  open_prob = d * f1 * f2 * fCa
  driving_term_ghk = 4 * Vm * F^2 / (R * T) * (Cai * exp(2 * Vm * F / (R * T)) - 0.341 * Cao) / (exp(2 * Vm * F / (R * T)) - 1)
  i_CaL = g_CaL * driving_term_ghk * open_prob
Component i_CaL_d_gate
  values: d = 0.000127633
  d_infinity = 1 / (1 + exp((-(Vm * 1000 + 5.986)) / 7))
  alpha_d = 0.25 + 1.4 / (1 + exp(((-Vm) * 1000 - 35) / 13))
  beta_d = 1.4 / (1 + exp((Vm * 1000 + 5) / 5))
  gamma_d = 1 / (1 + exp(((-Vm) * 1000 + 50) / 20))
  tau_d = (alpha_d * beta_d + gamma_d) * 1 / 1000
  d(d)/dtime = (d_infinity - d) / tau_d
Component i_CaL_f1_gate
  values: f1 = 0.980384
  f1_inf = 1 / (1 + exp((Vm * 1000 + 25.226) / 3))
  tau_f1 = (20 + 1102.5 * exp(-((Vm * 1000 + 27)^2 / 15)^2) + 200 / (1 + exp((13 - Vm * 1000) / 10)) + 180 / (1 + exp((30 + Vm * 1000) / 10))) * constf1 / 1000
  constf1 = {1 + 1433 * (Cai - 50 * 1e-06) if f1_inf - f1 > 0; otherwise 1}
  d(f1)/dtime = (f1_inf - f1) / tau_f1
Component i_CaL_f2_gate
  values: f2 = 0.999953
  f2_inf = 0.33 + 0.67 / (1 + exp((Vm * 1000 + 31.226) / 4))
  constf2 = 2
  tau_f2 = (600 * exp((-(Vm * 1000 + 25)^2) / 170) + 31 / (1 + exp((25 - Vm * 1000) / 10)) + 16 / (1 + exp((30 + Vm * 1000) / 10))) * constf2 / 1000
  d(f2)/dtime = (f2_inf - f2) / tau_f2
Component i_CaL_fCa_gate
  values: fCa = 0.997347, tau_fCa = 0.002 second
  alpha_fCa = 1 / (1 + (Cai / 0.0006)^8)
  beta_fCa = 0.1 / (1 + exp((Cai - 0.0009) / 0.0001))
  gamma_fCa = 0.3 / (1 + exp((Cai - 0.00075) / 0.0008))
  fCa_inf = (alpha_fCa + beta_fCa + gamma_fCa) / 1.3156
  constfCa = {0 if Vm > -0.06 and fCa_inf > fCa; otherwise 1}
  d(fCa)/dtime = constfCa * (fCa_inf - fCa) / tau_fCa
Component i_Kr
  values: g_Kr = 29.8667 S per F
  i_Kr = g_Kr * (Vm - E_K) * Xr1 * Xr2 * sqrt(Ko / 5.4)
Component i_Kr_Xr1_gate
  values: Xr1 = 0.0257889, L0 = 0.025, Q = 2.3
  V_half = 1000 * ((-R) * T / (F * Q) * ln((1 + Cao / 2.6)^4 / (L0 * (1 + Cao / 0.58)^4)) - 0.019)
  Xr1_inf = 1 / (1 + exp((V_half - Vm * 1000) / 4.9))
  alpha_Xr1 = 450 / (1 + exp((-45 - Vm * 1000) / 10))
  beta_Xr1 = 6 / (1 + exp((30 + Vm * 1000) / 11.5))
  tau_Xr1 = 1 * alpha_Xr1 * beta_Xr1 / 1000
  d(Xr1)/dtime = (Xr1_inf - Xr1) / tau_Xr1
Component i_Kr_Xr2_gate
  values: Xr2 = 0.405047
  Xr2_infinity = 1 / (1 + exp((Vm * 1000 + 88) / 50))
  alpha_Xr2 = 3 / (1 + exp((-60 - Vm * 1000) / 20))
  beta_Xr2 = 1.12 / (1 + exp((-60 + Vm * 1000) / 20))
  tau_Xr2 = 1 * alpha_Xr2 * beta_Xr2 / 1000
  d(Xr2)/dtime = (Xr2_infinity - Xr2) / tau_Xr2
Component i_Ks
  values: g_Ks = 2.041 S per F
  i_Ks = g_Ks * (Vm - E_Ks) * Xs^2 * (1 + 0.6 / (1 + (3.8 * 1e-05 / Cai)^1.4))
Component i_Ks_Xs_gate
  values: Xs = 0.0447461
  Xs_infinity = 1 / (1 + exp(((-Vm) * 1000 - 20) / 16))
  alpha_Xs = 1100 / sqrt(1 + exp((-10 - Vm * 1000) / 6))
  beta_Xs = 1 / (1 + exp((-60 + Vm * 1000) / 20))
  tau_Xs = 1 * alpha_Xs * beta_Xs / 1000
  d(Xs)/dtime = (Xs_infinity - Xs) / tau_Xs
Component i_K1
  values: g_K1 = 19.1925 S per F
  alpha_K1 = 3.91 / (1 + exp(0.5942 * (Vm * 1000 - E_K * 1000 - 200)))
  beta_K1 = ((-1.509) * exp(0.0002 * (Vm * 1000 - E_K * 1000 + 100)) + exp(0.5886 * (Vm * 1000 - E_K * 1000 - 10))) / (1 + exp(0.4547 * (Vm * 1000 - E_K * 1000)))
  XK1_inf = alpha_K1 / (alpha_K1 + beta_K1)
  i_K1 = g_K1 * XK1_inf * (Vm - E_K) * sqrt(Ko / 5.4)
Component i_f
  values: g_f = 30.1031 S per F, E_f = -0.017 volt
  i_f = g_f * Xf * (Vm - E_f)
Component i_f_Xf_gate
  values: Xf = 0.0607989
  Xf_infinity = 1 / (1 + exp((Vm * 1000 + 77.85) / 5))
  tau_Xf = 1900 / (1 + exp((Vm * 1000 + 15) / 10)) / 1000
  d(Xf)/dtime = (Xf_infinity - Xf) / tau_Xf
Component i_b_Na
  values: g_b_Na = 0.9 S per F
  i_b_Na = g_b_Na * (Vm - E_Na)
Component i_b_Ca
  values: g_b_Ca = 0.69264 S per F
  i_b_Ca = g_b_Ca * (Vm - E_Ca)
Component i_NaK
  values: Km_K = 1 millimolar, Km_Na = 40 millimolar, PNaK = 1.47314 A per F
  i_NaK = PNaK * Ko / (Ko + Km_K) * Nai / (Nai + Km_Na) / (1 + 0.1245 * exp((-0.1) * Vm * F / (R * T)) + 0.0353 * exp((-Vm) * F / (R * T)))
Component i_NaCa
  values: kNaCa = 2450 A per F, alpha = 2.85714, gamma = 0.35, Ksat = 0.1, KmCa = 1.38 millimolar, KmNai = 87.5 millimolar
  i_NaCa = kNaCa * (exp(gamma * Vm * F / (R * T)) * Nai^3 * Cao - exp((gamma - 1) * Vm * F / (R * T)) * Nao^3 * Cai * alpha) / ((KmNai^3 + Nao^3) * (KmCa + Cao) * (1 + Ksat * exp((gamma - 1) * Vm * F / (R * T))))
Component i_PCa
  values: g_PCa = 0.4125 A per F, KPCa = 0.0005 millimolar
  i_PCa = g_PCa * Cai / (Cai + KPCa)
Component i_to
  values: g_to = 59.8077 S per F
  i_to = g_to * (Vm - E_K) * q * r
Component i_to_q_gate
  values: q = 0.776164
  q_inf = 1 / (1 + exp((Vm * 1000 + 53) / 13))
  tau_q = (6.06 + 39.102 / (0.57 * exp((-0.08) * (Vm * 1000 + 44)) + 0.065 * exp(0.1 * (Vm * 1000 + 45.93)))) / 1000
  d(q)/dtime = (q_inf - q) / tau_q
Component i_to_r_gate
  values: r = 0.000503297
  r_inf = 1 / (1 + exp((-(Vm * 1000 - 22.3)) / 18.75))
  tau_r = (2.75352 + 14.4052 / (1.037 * exp(0.09 * (Vm * 1000 + 30.61)) + 0.369 * exp((-0.12) * (Vm * 1000 + 23.84)))) / 1000
  d(r)/dtime = (r_inf - r) / tau_r
Component model_parameters
  values: Cao = 1.8 millimolar, Nao = 151 millimolar, Ki = 150 millimolar, Ko = 5.4 millimolar, Cm = 7.86671e-11 farad, Vc = 7012 micrometre cube, V_SR = 465.2 micrometre cube, R = 8.31447 joule per mole kelvin, T = 310 kelvin, F = 96485.3 coulomb per mole
Component sodium_dynamics
  values: Nai = 14.4424 millimolar
  d(Nai)/dtime = (-Cm) * (i_Na + i_b_Na + 3 * i_NaK + 3 * i_NaCa) / (F * Vc * 1e-18)
Component calcium_dynamics
  values: Cai = 4.49233e-05 millimolar, Ca_SR = 0.14998 millimolar, a_rel = 16.464 millimolar per second, b_rel = 0.25 millimolar, c_rel = 8.232 millimolar per second, g = 1, tau_g = 0.002 second, Kup = 0.00025 millimolar, Buf_C = 0.25 millimolar, Buf_SR = 10 millimolar, Kbuf_C = 0.001 millimolar, Kbuf_SR = 0.3 millimolar, VmaxUp = 0.22 millimolar per second, V_leak = 0.00044444 per second
  i_rel = (c_rel + a_rel * Ca_SR^2 / (b_rel^2 + Ca_SR^2)) * d * g * 0.0556
  i_up = VmaxUp / (1 + Kup^2 / Cai^2)
  i_leak = (Ca_SR - Cai) * V_leak
  g_inf = {1 / (1 + (Cai / 0.00035)^6) if Cai <= 0.00035; otherwise 1 / (1 + (Cai / 0.00035)^16)}
  const2 = {0 if g_inf > g and Vm > -0.06; otherwise 1}
  d(g)/dtime = const2 * (g_inf - g) / tau_g
  Cai_bufc = 1 / (1 + Buf_C * Kbuf_C / (Cai + Kbuf_C)^2)
  Ca_SR_bufSR = 1 / (1 + Buf_SR * Kbuf_SR / (Ca_SR + Kbuf_SR)^2)
  d(Cai)/dtime = Cai_bufc * (i_leak - i_up + i_rel - (i_CaL + i_b_Ca + i_PCa - 2 * i_NaCa) * Cm / (2 * Vc * F * 1e-18))
  d(Ca_SR)/dtime = Ca_SR_bufSR * Vc / V_SR * (i_up - (i_rel + i_leak))